Pathway: IMP biosynthesis via de novo pathway
Organism: Leptospira borgpetersenii serovar Hardjo-bovis (strain L550)

Class: Purine metabolism

Sub-pathway: 5-formamido-1-(5-phospho-D-ribosyl)imidazole-4-carboxamide from 5-amino-1-(5-phospho-D-ribosyl)imidazole-4-carboxamide (10-formyl THF route)
Step 1 of 1: Bifunctional purine biosynthesis protein PurH, gene purH (LBL_1554), UniProt Q051H8, EC 2.1.2.3, 3.5.4.10
  (6R)-10-formyltetrahydrofolate + 5-amino-1-(5-phospho-beta-D-ribosyl)imidazole-4-carboxamide = 5-formamido-1-(5-phospho-D-ribosyl)imidazole-4-carboxamide + (6S)-5,6,7,8-tetrahydrofolate [RHEA:22192]
  IMP + H2O = 5-formamido-1-(5-phospho-D-ribosyl)imidazole-4-carboxamide [RHEA:18445]
  Evidence for the pathway: by sequence model

Sub-pathway: IMP from 5-formamido-1-(5-phospho-D-ribosyl)imidazole-4-carboxamide
Step 1 of 1: Bifunctional purine biosynthesis protein PurH, gene purH (LBL_1554), UniProt Q051H8, EC 2.1.2.3, 3.5.4.10
  (6R)-10-formyltetrahydrofolate + 5-amino-1-(5-phospho-beta-D-ribosyl)imidazole-4-carboxamide = 5-formamido-1-(5-phospho-D-ribosyl)imidazole-4-carboxamide + (6S)-5,6,7,8-tetrahydrofolate [RHEA:22192]
  IMP + H2O = 5-formamido-1-(5-phospho-D-ribosyl)imidazole-4-carboxamide [RHEA:18445]
  Evidence for the pathway: by sequence model

Sub-pathway: N(2)-formyl-N(1)-(5-phospho-D-ribosyl)glycinamide from N(1)-(5-phospho-D-ribosyl)glycinamide (formate route)
Step 1 of 1: Formate-dependent phosphoribosylglycinamide formyltransferase, gene purT (LBL_0112), UniProt Q056L2, EC 6.3.1.21
  N(1)-(5-phospho-beta-D-ribosyl)glycinamide + formate + ATP => N(2)-formyl-N(1)-(5-phospho-beta-D-ribosyl)glycinamide + ADP + phosphate + H(+) [RHEA:24829]
  Evidence for the pathway: by sequence model

Sub-pathway: 5-amino-1-(5-phospho-D-ribosyl)imidazole from N(2)-formyl-N(1)-(5-phospho-D-ribosyl)glycinamide
Step 1 of 2: Phosphoribosylformylglycinamidine synthase subunit PurL, gene purL (LBL_0835), UniProt Q053V5, EC 6.3.5.3
  N(2)-formyl-N(1)-(5-phospho-beta-D-ribosyl)glycinamide + L-glutamine + ATP + H2O = 2-formamido-N(1)-(5-O-phospho-beta-D-ribosyl)acetamidine + L-glutamate + ADP + phosphate + H(+) [RHEA:17129]
  Location: Cytoplasm
  Evidence for the pathway: by sequence model
